Left side:
- quinolinone B: CHEBI:182576; formula C17H17NO5, charge 0; SMILES COc1ccc([C@@]2(O)c3c(O)cccc3NC(=O)[C@@H]2OC)cc1
- dimethylallyl diphosphate [prenyl diphosphate(3−)]: CHEBI:57623; formula C5H9O7P2, charge -3; SMILES CC(C)=CCOP(=O)([O-])OP(=O)([O-])[O-]
Right side:
- peniprequinolone: CHEBI:181572; formula C22H25NO5, charge 0; SMILES COc1ccc([C@@]2(O)c3c(ccc(CC=C(C)C)c3O)NC(=O)[C@@H]2OC)cc1
- diphosphate [diphosphate(3−)]: CHEBI:33019; formula HO7P2, charge -3; SMILES O=P([O-])([O-])OP(=O)([O-])O
Reaction SMILES (left to right): COC1=CC=C([C@@]2(O)C3=C(C=CC=C3O)NC(=O)[C@@H]2OC)C=C1.CC(C)=CCOP(=O)([O-])OP(=O)([O-])[O-]>>COC1=CC=C([C@@]2(O)C3=C(C=CC(CC=C(C)C)=C3O)NC(=O)[C@@H]2OC)C=C1.O=P([O-])([O-])OP(=O)([O-])O
Status: approved, chemically balanced.

Enzymes curated in Swiss-Prot (2 proteins, 2 organisms):
- Penicillium thymicola: penI, Prenyltransferase penI (A0A1B2CTB7; physiological direction left-to-right; experimental; PMID:25859931)
- Aspergillus nidulans (strain FGSC A4 / ATCC 38163 / CBS 112.46 / NRRL 194 / M139) (Emericella nidulans): asqH1, Prenyltransferase asqH1 (C8VJQ1; physiological direction left-to-right; by similarity)

Literature: PMID:25859931

These participants make up RHEA:73999: quinolinone B + dimethylallyl diphosphate = peniprequinolone + diphosphate
Cross-references: MetaCyc RXN-23346
